RADIL (Ras association and DIL domains)
Signalling relations curated in SPIKE. Organism: Homo sapiens.

- Interacts with: ASCC2 (Y2H) [PMID 16169070]; POLR1E (IP) [PMID 17353931]; CCNH (IP) [PMID 17353931]; CAV2 (IP) [PMID 17353931]; CFLAR (IP) [PMID 17353931]; DEGS1 (IP) [PMID 17353931]; CDK2 (IP) [PMID 17353931]; SMYD2 (IP) [PMID 17353931]; MED19 (Y2H) [PMID 16169070]; ATIC (IP) [PMID 17353931]; MAGEA11 (Y2H) [PMID 16189514]; RHOXF2 (Y2H) [PMID 16189514]; UBXN2B (IP) [PMID 17353931]; RAD51D (IP) [PMID 17353931]; LITAF (Y2H) [PMID 16169070]; FGFR3 (Y2H) [PMID 16169070]; USP7 (Y2H) [PMID 16713569]; YWHAB [PMID 15324660]